OR51L1 (olfactory receptor, family 51, subfamily L, member 1)
Signalling relations curated in SPIKE. Organism: Homo sapiens.

- Member of: Olfactory receptors-F51 (family)